Organism: Homo sapiens

Regulation collected from pathway and interaction resources:
IL25 (Interleukin-25) acts on [this complex] [CellChatDB, CellPhoneDB, Cellinker; PMID 11058597, 18768888, 19838198, 25204502]

Intercellular roles and location: cell surface, ecm, extracellular, intracellular, ligand, plasma membrane, plasma membrane transmembrane, receptor, secreted, transmembrane

Target: IL17RA+IL17RB
Identifier: complex of Q96F46_Q9NRM6